One subsystem of iEcDH1_1363, a genome-scale metabolic model of Escherichia coli DH1: 229 reactions and 180 genes (part 1 of 2).
The model file names no subsystems; reactions are grouped by the subsystem or pathway that their identifiers have in BiGG, VMH, KEGG or MetaCyc, so a group may be only a fragment of its pathway.

reaction | equation | compartment | EC | gene rule | PMID
Acyl-carrier protein synthase | Apoprotein + CoA => Acyl carrier protein + H+ + Adenosine 3',5'-bisphosphate | cytosol | 2.7.8.7 | EcDH1_0240 or EcDH1_1105 | -
4-amino-4-deoxychorismate synthase | Chorismate + L-Glutamine => 4-amino-4-deoxychorismate + L-Glutamate | cytosol | 2.6.1.85 | EcDH1_0352 and EcDH1_1831 | -
4-aminobenzoate synthase | 4-amino-4-deoxychorismate => 4-Aminobenzoate + H+ + Pyruvate | cytosol | 4.1.3.38 | EcDH1_2551 | -
Dihydropteroate synthase | 4-Aminobenzoate + 6-hydroxymethyl-dihydropterin pyrophosphate => Dihydropteroate + Diphosphate | cytosol | 2.5.1.15 | EcDH1_0530 | -
Dihydrofolate synthase | ATP + Dihydropteroate + L-Glutamate => ADP + 7,8-Dihydrofolate + H+ + Phosphate | cytosol | 6.3.2.12, 6.3.2.17 | EcDH1_1341 | -
Dihydrofolate reductase | 7,8-Dihydrofolate + H+ + NADPH <=> NADP+ + 5,6,7,8-Tetrahydrofolate | cytosol | 1.5.1.3 | EcDH1_2037 or EcDH1_3551 | -
1-deoxy-D-xylulose 5-phosphate synthase | Glyceraldehyde 3-phosphate + H+ + Pyruvate => CO2 + 1-deoxy-D-xylulose 5-phosphate | cytosol | 2.2.1.7 | EcDH1_3189 | -
1-deoxy-D-xylulose reductoisomerase | 1-deoxy-D-xylulose 5-phosphate + H+ + NADPH => 2-C-methyl-D-erythritol 4-phosphate + NADP+ | cytosol | 1.1.1.267 | EcDH1_3430 | -
2-C-methyl-D-erythritol 4-phosphate cytidylyltransferase | 2-C-methyl-D-erythritol 4-phosphate + CTP + H+ => 4-(cytidine 5'-diphospho)-2-C-methyl-D-erythritol + Diphosphate | cytosol | 2.7.7.60 | EcDH1_0941 | -
4-(cytidine 5'-diphospho)-2-C-methyl-D-erythritol kinase | 4-(cytidine 5'-diphospho)-2-C-methyl-D-erythritol + ATP => 2-phospho-4-(cytidine 5'-diphospho)-2-C-methyl-D-erythritol + ADP + H+ | cytosol | 2.7.1.148 | EcDH1_2439 | -
2-C-methyl-D-erythritol 2,4-cyclodiphosphate synthase | 2-phospho-4-(cytidine 5'-diphospho)-2-C-methyl-D-erythritol => 2-C-methyl-D-erythritol 2,4-cyclodiphosphate + CMP | cytosol | 4.6.1.12 | EcDH1_0942 | -
2C-methyl-D-erythritol 2,4 cyclodiphosphate dehydratase | 2-C-methyl-D-erythritol 2,4-cyclodiphosphate + 2 Flavodoxin reduced + H+ => 2 Flavodoxin semi oxidized + 1-hydroxy-2-methyl-2-(E)-butenyl 4-diphosphate + H2O | cytosol | - | (EcDH1_0797 and EcDH1_1153) or (EcDH1_2953 and EcDH1_1153) | -
1-hydroxy-2-methyl-2-(E)-butenyl 4-diphosphate reductase (dmpp) | 1-hydroxy-2-methyl-2-(E)-butenyl 4-diphosphate + H+ + NADH => Dimethylallyl diphosphate + H2O + NAD+ | cytosol | 1.17.1.2 | EcDH1_3570 | -
Dimethylallyltranstransferase | Dimethylallyl diphosphate + Isopentenyl diphosphate => Geranyl diphosphate + Diphosphate | cytosol | 2.5.1.1 | EcDH1_3188 | -
Geranyltranstransferase | Geranyl diphosphate + Isopentenyl diphosphate => Farnesyl diphosphate + Diphosphate | cytosol | 2.5.1.10 | EcDH1_3188 | -
Heme O synthase | Farnesyl diphosphate + H2O + Protoheme => Heme O + Diphosphate | cytosol | 2.5.1.- | EcDH1_3181 | -
Octaprenyl pyrophosphate synthase | Farnesyl diphosphate + 5 Isopentenyl diphosphate => All-trans-Octaprenyl diphosphate + 5 Diphosphate | cytosol | 2.5.1.90 | EcDH1_0520 | -
1,4-dihydroxy-2-naphthoate octaprenyltransferase | 1,4-Dihydroxy-2-naphthoate + H+ + All-trans-Octaprenyl diphosphate => 2-Demethylmenaquinol 8 + CO2 + Diphosphate | cytosol | 2.5.1.74 | EcDH1_4055 | -
S-adenosylmethione:2-demthylmenaquinole methyltransferase (menaquinone 8) | 2-Demethylmenaquinol 8 + S-Adenosyl-L-methionine => S-Adenosyl-L-homocysteine + H+ + Menaquinol 8 | cytosol | 2.1.1.163 | EcDH1_4146 | -
Hydroxybenzoate octaprenyltransferase | 4-Hydroxybenzoate + All-trans-Octaprenyl diphosphate => 3-Octaprenyl-4-hydroxybenzoate + Diphosphate | cytosol | 2.5.1.39 | EcDH1_3953 | -
Octaprenyl-hydroxybenzoate decarboxylase | 3-Octaprenyl-4-hydroxybenzoate + H+ => 2-Octaprenylphenol + CO2 | cytosol | 4.1.1.98 | EcDH1_4138 and EcDH1_1345 | -
2-Octaprenylphenol hydroxylase | 2-Octaprenylphenol + 0.5 O2 => 2-Octaprenyl-6-hydroxyphenol | cytosol | - | EcDH1_4144 | -
2-octaprenyl-6-hydroxyphenol methylase | 2-Octaprenyl-6-hydroxyphenol + S-Adenosyl-L-methionine => 2-Octaprenyl-6-methoxyphenol + S-Adenosyl-L-homocysteine + H+ | cytosol | 2.1.1.222 | EcDH1_1427 | -
2-octaprenyl-6-methoxyphenol hydroxylase | 2-Octaprenyl-6-methoxyphenol + 0.5 O2 => 2-Octaprenyl-6-methoxy-1,4-benzoquinol | cytosol | - | EcDH1_0785 | -
2-Octaprenyl-6-methoxy-benzoquinol methylase | 2-Octaprenyl-6-methoxy-1,4-benzoquinol + S-Adenosyl-L-methionine => 2-Octaprenyl-3-methyl-6-methoxy- 1,4-benzoquinol + S-Adenosyl-L-homocysteine + H+ | cytosol | 2.1.1.201 | EcDH1_4146 | -
2-Octaprenyl-3-methyl-6-methoxy-1,4-benzoquinol hydroxylase | 2-Octaprenyl-3-methyl-6-methoxy- 1,4-benzoquinol + 0.5 O2 => 2-Octaprenyl-3-methyl-5-hydroxy-6-methoxy-1,4-benzoquinol | cytosol | - | EcDH1_2964 | -
3-Dimethylubiquinonol 3-methyltransferase | 2-Octaprenyl-3-methyl-5-hydroxy-6-methoxy-1,4-benzoquinol + S-Adenosyl-L-methionine => S-Adenosyl-L-homocysteine + H+ + Ubiquinol-8 | cytosol | 2.1.1.64 | EcDH1_1427 | -
2-Octaprenyl-3-methyl-6-methoxy-1,4-benzoquinol hydroxylase (anaerobic) | 2-Octaprenyl-3-methyl-6-methoxy- 1,4-benzoquinol + 2 ATP + 3 H2O + NAD+ => 2-Octaprenyl-3-methyl-5-hydroxy-6-methoxy-1,4-benzoquinol + 2 ADP + 3 H+ + NADH + 2 Phosphate | cytosol | - | - | -
2-octaprenyl-6-methoxyphenol hydroxylase (anaerobic) | 2-Octaprenyl-6-methoxyphenol + 2 ATP + 3 H2O + NAD+ => 2-Octaprenyl-6-methoxy-1,4-benzoquinol + 2 ADP + 3 H+ + NADH + 2 Phosphate | cytosol | - | - | -
2-Octaprenylphenol hydroxylase (anaerobic) | 2-Octaprenylphenol + 2 ATP + 3 H2O + NAD+ => 2-Octaprenyl-6-hydroxyphenol + 2 ADP + 3 H+ + NADH + 2 Phosphate | cytosol | - | - | -
Undecaprenyl diphosphate synthase | Farnesyl diphosphate + 8 Isopentenyl diphosphate => 8 Diphosphate + Undecaprenyl diphosphate | cytosol | 2.5.1.31 | EcDH1_3429 | -
Isopentenyl-diphosphate D-isomerase | Isopentenyl diphosphate <=> Dimethylallyl diphosphate | cytosol | 5.3.3.2 | EcDH1_0803 | -
1-hydroxy-2-methyl-2-(E)-butenyl 4-diphosphate reductase (ipdp) | 1-hydroxy-2-methyl-2-(E)-butenyl 4-diphosphate + H+ + NADH => H2O + Isopentenyl diphosphate + NAD+ | cytosol | 1.17.1.2 | EcDH1_3570 | -
2C-methyl-D-erythritol 2,4 cyclodiphosphate dehydratase | 2-C-methyl-D-erythritol 2,4-cyclodiphosphate + NADH => 1-hydroxy-2-methyl-2-(E)-butenyl 4-diphosphate + H2O + NAD+ | cytosol | - | EcDH1_1153 | -
Pyridoxine 5'-phosphate synthase | 1-deoxy-D-xylulose 5-phosphate + NAD+ + O-Phospho-4-hydroxy-L-threonine => CO2 + 2 H2O + H+ + NADH + Pyridoxine 5'-phosphate + Phosphate | cytosol | - | EcDH1_3547 and EcDH1_1104 | -
Pyridoxine 5'-phosphate oxidase (anaerboic | NAD+ + Pyridoxine 5'-phosphate => H+ + NADH + Pyridoxal 5'-phosphate | cytosol | - | - | -
D-alanine transaminase | D-Alanine + Pyridoxal 5'-phosphate => Pyridoxamine 5'-phosphate + Pyruvate | cytosol | - | EcDH1_1117 or EcDH1_2772 | -
Hypothetical enyme | H2O + Pyridoxamine 5'-phosphate => Phosphate + Pyridoxamine | cytosol | 3.1.3.74 | - | -
Pyridoxamine kinase | ATP + Pyridoxamine => ADP + H+ + Pyridoxamine 5'-phosphate | cytosol | 2.7.1.35 | EcDH1_1243 | -
Pyridoxamine 5'-phosphate oxidase | H2O + O2 + Pyridoxamine 5'-phosphate => Hydrogen peroxide + Ammonium + Pyridoxal 5'-phosphate | cytosol | 1.4.3.5 | EcDH1_2002 | -
Alanine transaminase | L-Alanine + Pyridoxal 5'-phosphate => Pyridoxamine 5'-phosphate + Pyruvate | cytosol | - | EcDH1_2772 or EcDH1_1117 | -
Pyridoxal 5-phosphate phosphatase | H2O + Pyridoxal 5'-phosphate => Phosphate + Pyridoxal | cytosol | 3.1.3.74 | EcDH1_3163 or EcDH1_4153 or EcDH1_2876 | -
Pyridoxal kinase | ATP + Pyridoxal => ADP + H+ + Pyridoxal 5'-phosphate | cytosol | 2.7.1.35 | EcDH1_2004 or EcDH1_1243 | -
Pyridoxine 5'-phosphate oxidase | O2 + Pyridoxine 5'-phosphate => Hydrogen peroxide + Pyridoxal 5'-phosphate | cytosol | 1.4.3.5 | EcDH1_2002 | -
Pyridoxine 5-phosphate phosphatase | H2O + Pyridoxine 5'-phosphate => Phosphate + Pyridoxine | cytosol | 3.1.3.74 | EcDH1_2876 | -
Pyridoxine kinase | ATP + Pyridoxine => ADP + H+ + Pyridoxine 5'-phosphate | cytosol | 2.7.1.35 | EcDH1_1243 | -
Thiazole phosphate synthesis | ATP + Dehydroglycine + 1-deoxy-D-xylulose 5-phosphate + H+ + IscS with bound sulfur + NADPH => 4-Methyl-5-(2-phosphoethyl)-thiazole + AMP + CO2 + 2 H2O + IscS sulfur acceptor protein + NADP+ + Diphosphate | cytosol | - | EcDH1_1138 and EcDH1_4002 and EcDH1_4005 and EcDH1_3186 and EcDH1_4003 | -
Thiamine-phosphate diphosphorylase | 2-Methyl-4-amino-5-hydroxymethylpyrimidine diphosphate + 4-Methyl-5-(2-phosphoethyl)-thiazole + H+ => Diphosphate + Thiamin monophosphate | cytosol | 2.5.1.3 | EcDH1_4001 | -
Thiamine-phosphate kinase | ATP + Thiamin monophosphate => ADP + Thiamine diphosphate | cytosol | 2.7.4.16 | EcDH1_3192 | -
Thiamin pyrophosphatase | H2O + Thiamine diphosphate => H+ + Phosphate + Thiamin monophosphate | cytosol | 3.6.1.-, 3.6.1.15 | EcDH1_2513 | -
ThDP adenylyl transferase | ADP + H+ + Thiamine diphosphate => Adenosine thiamine triphosphate + Phosphate | cytosol | 2.7.7 | - | -
ISC Cysteine desulfuration | L-Cysteine + IscS sulfur acceptor protein => L-Alanine + IscS with bound sulfur | cytosol | - | EcDH1_1138 | -
8-amino-7-oxononanoate synthase | L-Alanine + Pimeloyl-[acyl-carrier protein] => 8-Amino-7-oxononanoate + Acyl carrier protein + CO2 | cytosol | 2.3.1.47 | EcDH1_2866 | -
Adenosylmethionine-8-amino-7-oxononanoate transaminase | 8-Amino-7-oxononanoate + S-Adenosyl-L-methionine <=> S-Adenosyl-4-methylthio-2-oxobutanoate + 7,8-Diaminononanoate | cytosol | 2.6.1.62 | EcDH1_2868 | -
Dethiobiotin synthase | ATP + CO2 + 7,8-Diaminononanoate => ADP + Dethiobiotin + 3 H+ + Phosphate | cytosol | 6.3.3.3 | EcDH1_2864 | -
Biotin synthase | [2Fe-2S] iron-sulfur cluster + S-Adenosyl-L-methionine + Dethiobiotin => [2Fe-1S] desulfurated iron-sulfur cluster + Biotin + 5'-Deoxyadenosine + H+ + L-Methionine | cytosol | - | EcDH1_2867 | -
ISC [2Fe-2S] regeneration | [2Fe-1S] desulfurated iron-sulfur cluster + IscS with bound sulfur + IscU scaffold protein => 4 H+ + IscS sulfur acceptor protein + IscU with bound [2Fe-2S] cluster | cytosol | - | EcDH1_1138 and EcDH1_1139 | -
ISC [2Fe-2S] Synthesis II | FADH2 + 2 Fe2+ + 2 IscS with bound sulfur + IscU with bound [2Fe-2S] cluster => FAD + 6 H+ + 2 IscS sulfur acceptor protein + IscU with two bound [2Fe-2S] clusters | cytosol | - | EcDH1_4172 and EcDH1_1138 and EcDH1_1139 | -
ISC [4Fe-4S] Reduction | FADH2 + 2 H+ + IscU with two bound [2Fe-2S] clusters => FAD + IscU with bound [4Fe-4S] cluster | cytosol | - | EcDH1_1139 | -
ISC [4Fe-4S] Transfer | 4 H+ + IscU with bound [4Fe-4S] cluster => [4Fe-4S] iron-sulfur cluster + IscU scaffold protein | cytosol | - | EcDH1_1140 and EcDH1_1139 | -
Iron-sulfur cluster damage (peroxide, spontaneous) | 2 [4Fe-4S] iron-sulfur cluster + Hydrogen peroxide + 2 H+ => 2 [3Fe-4S] damaged iron-sulfur cluster + 2 Iron (Fe3+) + 2 H2O | cytosol | - | none (spontaneous) | -
Iron-sulfur cluster repair | [3Fe-4S] damaged iron-sulfur cluster + Fe2+ => [4Fe-4S] iron-sulfur cluster | cytosol | - | EcDH1_3784 | -
Iron-sulfur cluster damage (nitrous oxide, spontaneous) | 2 [4Fe-4S] iron-sulfur cluster + 2 H+ + 2 Nitric oxide => 2 [3Fe-4S] damaged iron-sulfur cluster + 2 Iron (Fe3+) + H2O + Nitrous oxide | cytosol | - | none (spontaneous) | -
Fe(III) reduction | FADH2 + 2 Iron (Fe3+) => FAD + 2 Fe2+ + 2 H+ | cytosol | - | EcDH1_4137 | -
Ferrochelatase | Fe2+ + Protoporphyrin => 2 H+ + Protoheme | cytosol | 4.99.1.1 | EcDH1_3135 | -
ISC [2Fe-2S] Synthesis | FADH2 + 2 Fe2+ + 2 IscS with bound sulfur + IscU scaffold protein => FAD + 6 H+ + 2 IscS sulfur acceptor protein + IscU with bound [2Fe-2S] cluster | cytosol | - | EcDH1_4172 and EcDH1_1138 and EcDH1_1139 | -
ISC [2Fe-2S] Transfer | 4 H+ + IscU with bound [2Fe-2S] cluster => [2Fe-2S] iron-sulfur cluster + IscU scaffold protein | cytosol | - | EcDH1_1140 and EcDH1_1139 | -
SUF [2Fe-2S] Synthesis | ATP + FADH2 + 2 Fe2+ + H2O + SufBCD scaffold complex + 2 SufSE with bound sulfur => ADP + FAD + 7 H+ + Phosphate + SufBCD with bound [2Fe-2S] cluster + 2 SufSE sulfur acceptor complex | cytosol | - | EcDH1_4172 and EcDH1_1959 and EcDH1_1960 and EcDH1_1961 and EcDH1_1963 and EcDH1_1962 | -
SUF [2Fe-2S] Synthesis II | ATP + FADH2 + 2 Fe2+ + H2O + SufBCD with bound [2Fe-2S] cluster + 2 SufSE with bound sulfur => ADP + FAD + 7 H+ + Phosphate + SufBCD with two bound [2Fe-2S] clusters + 2 SufSE sulfur acceptor complex | cytosol | - | EcDH1_4172 and EcDH1_1959 and EcDH1_1960 and EcDH1_1961 and EcDH1_1963 and EcDH1_1962 | -
SUF [4Fe-4S] Reduction | FADH2 + 2 H+ + SufBCD with two bound [2Fe-2S] clusters => FAD + SufBCD with bound [4Fe-4S] cluster | cytosol | - | EcDH1_1959 and EcDH1_1960 and EcDH1_1961 | -
SUF [4Fe-4S] Transfer | 4 H+ + SufBCD with bound [4Fe-4S] cluster => [4Fe-4S] iron-sulfur cluster + SufBCD scaffold complex | cytosol | - | EcDH1_1958 and EcDH1_1959 and EcDH1_1960 and EcDH1_1961 | -
Lipoate synthase | [4Fe-4S] iron-sulfur cluster + 2 S-Adenosyl-L-methionine + H+ + NAD+ + Octanoate (protein bound) => [2Fe-2S] iron-sulfur cluster + 2 5'-Deoxyadenosine + 2 Fe2+ + Lipoate (protein bound) + 2 L-Methionine + NADH | cytosol | - | EcDH1_2998 | -
5'-deoxyadenosine nuclosidase | 5'-Deoxyadenosine + H2O => 5'-deoxyribose + Adenine | cytosol | - | EcDH1_3443 | -
Sirohydrochlorin ferrochelatase | Fe2+ + Sirohydrochlorin => 3 H+ + Siroheme | cytosol | 4.99.1.4 | EcDH1_0344 | -
SUF [2Fe-2S] regeneration | [2Fe-1S] desulfurated iron-sulfur cluster + ATP + H2O + SufBCD scaffold complex + SufSE with bound sulfur => ADP + 5 H+ + Phosphate + SufBCD with bound [2Fe-2S] cluster + SufSE sulfur acceptor complex | cytosol | - | EcDH1_1959 and EcDH1_1960 and EcDH1_1961 and EcDH1_1963 and EcDH1_1962 | -
SUF [2Fe-2S] Transfer | 4 H+ + SufBCD with bound [2Fe-2S] cluster => [2Fe-2S] iron-sulfur cluster + SufBCD scaffold complex | cytosol | - | EcDH1_1958 and EcDH1_1959 and EcDH1_1960 and EcDH1_1961 | -
SUF Cysteine desulfuration | L-Cysteine + SufSE sulfur acceptor complex => L-Alanine + SufSE with bound sulfur | cytosol | - | EcDH1_1963 and EcDH1_1962 | -
MoaD sulfuration (nadh, assumed) | IscS with bound sulfur + MoaD Protein with bound AMP + NADH => AMP + IscS sulfur acceptor protein + MoaD Protein with thiocarboxylate + NAD+ | cytosol | - | EcDH1_1138 and EcDH1_2858 | -
Molybdopterin synthase | Cyclic pyranopterin monophosphate + Copper + 2 MoaD Protein with thiocarboxylate => 5 H+ + 2 MoaD Protein with carboxylate + Molybdopterin | cytosol | - | EcDH1_2858 and EcDH1_2857 | -
Molybdopterin synthase sulfurylase | ATP + H+ + MoaD Protein with carboxylate => MoaD Protein with bound AMP + Diphosphate | cytosol | - | EcDH1_2816 | -
Molybdopterin adenylyltransferase | ATP + H+ + Molybdopterin => Adenylated molybdopterin + Diphosphate | cytosol | 2.7.7.75 | EcDH1_3587 | -
Bis-molybdenum cofactor synthase | Molybdenum cofactor + Adenylated molybdopterin => AMP + Bis-molybdenum cofactor + Copper | cytosol | - | EcDH1_2815 | -
Bis-molybdopterin guanine dinucleotide synthase (single GDP) | Bis-molybdenum cofactor + GTP + H+ => Bis-molybdopterin mono-guanine dinucleotide + Diphosphate | cytosol | - | EcDH1_4129 or (EcDH1_4129 and EcDH1_4130) | -
Bis-molybdopterin guanine dinucleotide synthase | Bis-molybdopterin mono-guanine dinucleotide + GTP + H+ => Bis-molybdopterin guanine dinucleotide + Diphosphate | cytosol | - | EcDH1_4129 or (EcDH1_4129 and EcDH1_4130) | -
Tungsten bispterin cofactor synthase | Adenylated molybdopterin + Tungsten binding cofactor => AMP + Tungsten bispterin cofactor + Copper | cytosol | - | EcDH1_2815 | -
Tungsten bispterin guanine dinucleotide synthase (single GDP) | Tungsten bispterin cofactor + GTP + H+ => Tungsten bispterin cofactor mono-guanine dinucleotide + Diphosphate | cytosol | - | EcDH1_4129 or (EcDH1_4129 and EcDH1_4130) | -
Tungsten bispterin guanine dinucleotide synthase | Tungsten bispterin cofactor mono-guanine dinucleotide + GTP + H+ => Tungsten bispterin cofactor guanine dinucleotide + Diphosphate | cytosol | - | EcDH1_4129 or (EcDH1_4129 and EcDH1_4130) | -
Molybdenum cofactor synthase | 2 H+ + Molybdate + Adenylated molybdopterin => AMP + Copper + H2O + Molybdenum cofactor | cytosol | - | EcDH1_2815 | -
Molybdopterin cytidine dinucleotide synthase | CTP + H+ + Molybdenum cofactor => Molybdopterin cytosine dinucleotide + Diphosphate | cytosol | - | EcDH1_0815 | -
Molybdopterin guanine dinucleotide synthase | GTP + H+ + Molybdenum cofactor => Molybdopterin guanine dinucleotide + Diphosphate | cytosol | - | EcDH1_4129 or (EcDH1_4129 and EcDH1_4130) | -
Tungsten pterin cofactor synthase | 2 H+ + Adenylated molybdopterin + Tungstate => AMP + Copper + H2O + Tungsten binding cofactor | cytosol | - | EcDH1_2815 | -
Thiazole phosphate synthesis | ATP + L-Cysteine + 1-deoxy-D-xylulose 5-phosphate + L-Tyrosine => 4-Hydroxy-benzyl alcohol + 4-Methyl-5-(2-phosphoethyl)-thiazole + L-Alanine + AMP + CO2 + H2O + H+ + Diphosphate | cytosol | - | EcDH1_1138 and EcDH1_4002 and (EcDH1_4005 and EcDH1_4004) and EcDH1_3186 and EcDH1_4003 | -
Gamma-glutamylcysteine synthetase | ATP + L-Cysteine + L-Glutamate => ADP + Gamma-L-Glutamyl-L-cysteine + H+ + Phosphate | cytosol | 6.3.2.2 | EcDH1_0996 | -
Glutathione synthetase | ATP + Gamma-L-Glutamyl-L-cysteine + Glycine => ADP + Reduced glutathione + H+ + Phosphate | cytosol | 6.3.2.3 | EcDH1_0748 | -
Formaldehyde glutathione ligase (spontaneous) | Formaldehyde + Reduced glutathione <=> Hydroxymethylglutathione | cytosol | 4.4.1.22 | none (spontaneous) | -
Formaldehyde dehydrogenase | Hydroxymethylglutathione + NAD+ <=> S-Formylglutathione + H+ + NADH | cytosol | 1.1.1.284 | EcDH1_3250 | -
S-Formylglutathione hydralase | S-Formylglutathione + H2O => Formate + Reduced glutathione + H+ | cytosol | 3.1.2.12 | EcDH1_1504 or EcDH1_3251 | -
Glutathione oxidoreductase | Oxidized glutathione + H+ + NADPH <=> 2 Reduced glutathione + NADP+ | cytosol | 1.8.1.7 | EcDH1_0215 | -
Glutamyl-tRNA synthetase | ATP + L-Glutamate + TRNA (Glu) => AMP + L-Glutamyl-tRNA(Glu) + Diphosphate | cytosol | 6.1.1.17, 6.1.1.24 | EcDH1_1259 | -
Glutamyl-tRNA reductase | L-Glutamyl-tRNA(Glu) + H+ + NADPH => L-Glutamate 1-semialdehyde + NADP+ + TRNA (Glu) | cytosol | 1.2.1.70 | EcDH1_2437 | -
Glutamate-1-semialdehyde aminotransferase | L-Glutamate 1-semialdehyde <=> 5-Amino-4-oxopentanoate | cytosol | 5.4.3.8 | EcDH1_3448 | -
Porphobilinogen synthase | 2 5-Amino-4-oxopentanoate => 2 H2O + H+ + Porphobilinogen | cytosol | 4.2.1.24 | EcDH1_3238 | -
Hydroxymethylbilane synthase | H2O + 4 Porphobilinogen => Hydroxymethylbilane + 4 Ammonium | cytosol | 2.5.1.61, 4.3.1.8 | EcDH1_4174 | -
Uroporphyrinogen-III synthase | Hydroxymethylbilane => H2O + Uroporphyrinogen III | cytosol | 4.2.1.75 | EcDH1_4175 | -
Uroporphyrinogen methyltransferase | 2 S-Adenosyl-L-methionine + Uroporphyrinogen III => 2 S-Adenosyl-L-homocysteine + Dihydrosirohydrochlorin + H+ | cytosol | 2.1.1.107 | EcDH1_4176 or EcDH1_0344 | -
Sirohydrochlorin dehydrogenase (NAD) | Dihydrosirohydrochlorin + NAD+ => H+ + NADH + Sirohydrochlorin | cytosol | 1.3.1.76 | EcDH1_0344 | -
Sirohydrochlorin cobaltochelatase | Co2+ + Dihydrosirohydrochlorin => Cobalt-precorrin-2 + 2 H+ | cytosol | 4.99.1.3 | EcDH1_0344 | -

Subsystem: Cofactor and Prosthetic Group Biosynthesis